Organism: Salmonella heidelberg (strain SL476)

Sub-pathway: glutathione from L-cysteine and L-glutamate
Step 1 of 2: Glutamate--cysteine ligase, gene gshA (SeHA_C3003), UniProt B4TF06, EC 6.3.2.2
  L-cysteine + L-glutamate + ATP = gamma-L-glutamyl-L-cysteine + ADP + phosphate + H(+) [RHEA:13285]
  Evidence for the pathway: by sequence model

Pathway: glutathione biosynthesis (sulfur metabolism) in Salmonella heidelberg (strain SL476).
